A lipid-related gene of Arabidopsis thaliana (LIPID MAPS Proteome Database).

GO function: transferase activity, transferring glycosyl groups (IEA)
GO component: plasmodesma (IDA)
Domains: C2 domain; PRibTrfase_C

The entry described above is MCTP5, calcium-dependent lipid-binding domain-containing plant phosphoribosyltransferase-like protein (Arabidopsis thaliana).